Organism: Homo sapiens
Source: CORUM
Cell line: HEK293 cells
Purification: western blot; x-ray crystallography
Reference: PMID 16281028

Subunits (2):
- GRIN1 (glutamate ionotropic receptor NMDA type subunit 1): Glutamate receptor ionotropic, NMDA 1; 2 copies
- GRIN2A (glutamate ionotropic receptor NMDA type subunit 2A): Glutamate receptor ionotropic, NMDA 2A; 2 copies

Complex: NMDA receptor complex (GRIN1, GRIN2A) heterotetramer
Excitatory neurotransmission mediated by NMDA (N-methyl-D-aspartate) receptors is fundamental to the physiology of the mammalian central nervous system. These receptors are heteromeric ion channels that for activation require binding of glycine and glutamate to the NR1 and NR2 subunits, respectively. NMDA receptor function is characterized by slow channel opening and deactivation, and the resulting influx of cations initiates signal transduction cascades that are crucial to higher functions including learning and memory. Analysis of the heterodimer interface confirms that the NR1-NR2A heterodimer is the functional unit in tetrameric NMDA receptors (PMID: 16281028). NMDARs are obligate heterotetramers composed of GluN1 subunits in combination with GluN2 and/or GluN3 subunits (PMID: 25462293).
Synonyms: NR1-NR2A complex, tetrameric
Functions: NMDA glutamate receptor activity; glutamate binding; protein tetramerization; NMDA selective glutamate receptor signaling pathway
Disease: NMDA receptors has been implicated in many diseases and injuries including stroke, Parkinson’s disease, Huntington’s disease and schizophrenia (PMID: 16281028).
Drugs: Both memantine and ketamine inhibit NMDARs by occupying the NMDAR's ion channel and occluding current flow. Both drugs are open channel blockers: when the channel is closed, the drugs have little or no ability to enter an unblocked channel or to unbind after blocking the channel. Both drugs exhibit voltage dependence, entering the channel more quickly, leaving the channel more slowly, and inhibiting more effectively as a cell's membrane potential is hyperpolarized (PMID: 25462293). Acamprosate displayes only a weak antagonist activity against NMDA-induced currents in HEK-293 cells expressing NR1-1a/NR2A or NR1-1a/NR2B receptors (PMID: 11369029) and produces its anti-relapse effects via calcium (PMID: 24081303). The anticonvulsant felbamate blocks N-methyl-D-asparate (NMDA) receptors with NR1A subunit, and either the NR2A, NR2B or NR2C subunits (PMID: 10690753).
